A compound

## Properties
- Formula: C21H22O7
- Exact mass: 386.1366
- Mol weight: 386.39

## Reactions
- Bursehernin + [Reduced NADPH---hemoprotein reductase] + Oxygen <=> this compound + [Oxidized NADPH---hemoprotein reductase] + H2O (R11211, EC 1.14.14.131, 1.14.13.213)
- S-Adenosyl-L-methionine + this compound <=> S-Adenosyl-L-homocysteine + Dihydroanhydropodorhizol (R11545, EC 2.1.1.330)

## Pathways
- Biosynthesis of various plant secondary metabolites (map00999)
- Metabolic pathways (map01100)
- Biosynthesis of secondary metabolites (map01110)

## Modules
- Podophyllotoxin biosynthesis, coniferyl alcohol => podophyllotoxin (M00902)

Name of this compound: (-)-5'-Demethylyatein
KEGG compound C21184
Also called: (3R,4R)-4-(2H-1,3-Benzodioxol-5-ylmethyl)-3-[(3-hydroxy-4,5-dimethoxyphenyl)methyl]oxolan-2-one

## Cross-references
- PubChem: 315431307
